Reaction: CO2 (MNXM13) + 4alpha-methyl-5alpha-cholest-7-en-3-one (MNXM728676) + NADPH (MNXM738702) = BETA-HYDROXY-4BETA-METHYL-5ALPHA-CHOLEST (MNXM491975) + NADP(+) (MNXM5)
Not balanced or not checked.

The same reaction in each source database:
- ModelSEED: NADP + BETA-HYDROXY-4BETA-METHYL-5ALPHA-CHOLEST = NADPH + CO2 + 4alpha-Methyl-5alpha-cholest-7-en-3-one

Names: 1.1.1.170-RXN-(NADP); reac_2; 3beta-hydroxysteroid-4alpha-carboxylate 3-dehydrogenase (decarboxylating)
EC numbers: 1.1.1.170 (3beta-hydroxysteroid-4alpha-carboxylate 3-dehydrogenase (decarboxylating))
Source identifiers: ModelSEED rxn30556
MetaNetX MNXR179267
